Reaction catalysed:
- O-phospho-L-seryl-tRNA(Cys) + hydrogen sulfide + H(+) = L-cysteinyl-tRNA(Cys) + phosphate
Rhea reactions: O-phospho-L-seryl-tRNA(Cys) + hydrogen sulfide + H(+) = L-cysteinyl-tRNA(Cys) + phosphate (RHEA:25686)
Cofactors recorded on its proteins: pyridoxal 5'-phosphate (26)

Swiss-Prot proteins (26 in 20 organisms):
- Archaeoglobus fulgidus (strain ATCC 49558 / DSM 4304 / JCM 9628 / NBRC 100126 / VC-16): AF_0028 (O30207), AF_0181 (O30056)
- Methanocaldococcus jannaschii (strain ATCC 43067 / DSM 2661 / JAL-1 / JCM 10045 / NBRC 100440) (Methanococcus jannaschii): pscS (Q59072)
- Methanocella arvoryzae (strain DSM 22066 / NBRC 105507 / MRE50): UNCMA_08720 (Q0W2L3), UNCMA_14250 (Q0W486)
- Methanococcoides burtonii (strain DSM 6242 / NBRC 107633 / OCM 468 / ACE-M): Mbur_0796 (Q12XS4), Mbur_1440 (Q12W26)
- Methanococcus aeolicus (strain ATCC BAA-1280 / DSM 17508 / OCM 812 / Nankai-3): Maeo_0681 (A6UUU3)
- Methanococcus maripaludis (strain C5 / ATCC BAA-1333): MmarC5_0351 (A4FWT8)
- Methanococcus maripaludis (strain C6 / ATCC BAA-1332): MmarC6_1433 (A9AA73)
- Methanococcus maripaludis (strain C7 / ATCC BAA-1331): MmarC7_0486 (A6VGH9)
- Methanococcus maripaludis (strain DSM 14266 / JCM 13030 / NBRC 101832 / S2 / LL): MMP1240 (Q6LXV6)
- Methanococcus vannielii (strain ATCC 35089 / DSM 1224 / JCM 13029 / OCM 148 / SB): Mevan_0554 (A6UPN9)
- Methanocorpusculum labreanum (strain ATCC 43576 / DSM 4855 / Z): Mlab_0348 (A2SQB8), Mlab_1214 (A2SSS7)
- Methanoculleus marisnigri (strain ATCC 35101 / DSM 1498 / JR1): Memar_1614 (A3CVZ3)
- Methanopyrus kandleri (strain AV19 / DSM 6324 / JCM 9639 / NBRC 100938): MK0229 (Q8TYR3)
- Methanoregula boonei (strain DSM 21154 / JCM 14090 / 6A8): Mboo_1050 (A7I757), Mboo_2045 (A7I9Z8)
- Methanosarcina acetivorans (strain ATCC 35395 / DSM 2834 / JCM 12185 / C2A): MA_0722 (Q8TSS3)
- Methanosarcina barkeri (strain Fusaro / DSM 804): Mbar_A1638 (Q46C09)
- Methanosarcina mazei (strain ATCC BAA-159 / DSM 3647 / Goe1 / Go1 / JCM 11833 / OCM 88) (Methanosarcina frisia): MM_1881 (Q8PVS9)
- Methanospirillum hungatei JF-1 (strain ATCC 27890 / DSM 864 / NBRC 100397 / JF-1): Mhun_0071 (Q2FLN5), Mhun_2180 (Q2FTY4)
- Methanothermobacter thermautotrophicus (strain ATCC 29096 / DSM 1053 / JCM 10044 / NBRC 100330 / Delta H) (Methanobacterium thermoautotrophicum): MTH_1067 (O27139)
- Methanothrix thermoacetophila (strain DSM 6194 / JCM 14653 / NBRC 101360 / PT) (Methanosaeta thermophila): Mthe_0102 (A0B5D0)

This is EC 2.5.1.73, O-phospho-L-seryl-tRNA:Cys-tRNA synthase.
Other names: SepCysS; Sep-tRNA:Cys-tRNA synthase
Class: Transferases (EC 2.-.-.-) > Transferring alkyl or aryl groups, other than methyl groups (EC 2.5.-.-) > Transferring alkyl or aryl groups, other than methyl groups (EC 2.5.1.-)
Comments:
- In organisms like Archaeoglobus fulgidus lacking EC 6.1.1.16 for the direct Cys-tRNA(Cys) formation, Cys-tRNA(Cys) is produced by an indirect pathway, in which EC 6.1.1.27 ligates O-phosphoserine to tRNA(Cys), and EC 2.5.1.73 converts the produced O-phospho-L-seryl-tRNA(Cys) to Cys-tRNA(Cys).
- The SepRS/SepCysS pathway is the sole route for cysteine biosynthesis in the organism.
- Methanosarcina mazei can use both pathways, the direct route using EC 6.1.1.16 and the indirect pathway with EC 6.1.1.27 and EC 2.5.1.73.
- Formerly EC 2.5.1.n3.
